A human signalling or metabolic network element (an asterisk marks a variant)

Definition
PCSK9* -| LDLR

Steps
(1) PCSK9* inhibits LDLR.

Variants
- 255738v1 (PCSK9*)  PCSK9 mutation

Genes
- PCSK9; proprotein convertase subtilisin/kexin type 9 (GeneID 255738)
- LDLR; low density lipoprotein receptor (GeneID 3949)

This network is Mutation-activated PCSK9 to PCSK9-mediated LDLR degradation.
KEGG network element N00337, Homo sapiens
Type: Variant

Network maps
- APOB-LDLR signaling (nt06320)

Diseases
- Hyperlipidemia (H01635)
- Familial hypercholesterolemia (H00155)

References
- Fahed AC and Nemer GM. Familial hypercholesterolemia: the lipids or the genes? Nutr Metab (Lond) 8:23 (2011) doi:10.1186/1743-7075-8-23
- De Castro-Oros I et al. The genetic basis of familial hypercholesterolemia: inheritance, linkage, and mutations. Appl Clin Genet 3:53-64 (2010) doi:10.2147/TACG.S8285
- Ito MK and Watts GF. Challenges in the Diagnosis and Treatment of Homozygous Familial Hypercholesterolemia. Drugs 75:1715-24 (2015) doi:10.1007/s40265-015-0466-y
